Kinetic measurements of one enzymatic reaction
Mycobacterium tuberculosis: non-specific serine/threonine protein kinase (EC 2.7.11.1).
  forward direction; recombinant; pH 7.4, 30 °C; concentration(GarA) 1.25e-07 to 5e-06 M, Km(GarA) 2.122e-06 ± 1.26e-07 M, concentration(unknown compound) 5e-08 M, concentration(ATP) 5e-05 M, Vmax/Km(GarA) 800 M^-1 s^-1, Vmax 0.001707 ± 0.0002593 mol s^-1 mol^-1

Reaction: ATP + GarA <-> ADP + phosphorylated GarA (SABIO-RK)